Curated chemical-gene interactions, Comparative Toxicogenomics Database
Organism: Homo sapiens

The compound results in increased cleavage of protein:
- CASP3, PARP1 (PMID 30127528)

Interactions in context:
- [the compound co-treated with (+)-JQ1 compound] results in increased cleavage of CASP3 protein (PMID 30127528)
- the compound inhibits the reaction [Benzo(a)pyrene results in increased expression of CYP1A1 protein] (PMID 37515497)
- the compound inhibits the reaction [Benzo(a)pyrene results in increased expression of H2AX protein] (PMID 37515497)
- [the compound co-treated with (+)-JQ1 compound] results in increased cleavage of PARP1 protein (PMID 30127528)

Effects on cell and tissue processes:
- the compound affects cell cycle phase, in Cell Line, Tumor (PMID 30127528)
- [the compound co-treated with (+)-JQ1 compound] affects cell cycle phase, in Cell Line, Tumor (PMID 30127528)
- the compound inhibits the reaction [Benzo(a)pyrene results in increased DNA catabolic process, endonucleolytic], in Lung, Epithelial Cells, Cell Line (PMID 37515497)
- the compound inhibits the reaction [[Benzo(a)pyrene results in increased DNA catabolic process, endonucleolytic] which results in increased expression of H2AX protein], in Lung, Epithelial Cells, Cell Line (PMID 37515497)
- [the compound co-treated with (+)-JQ1 compound] results in increased negative regulation of cell growth, in Cell Line, Tumor (PMID 30127528)
- the compound results in increased negative regulation of cell growth, in Cell Line, Tumor (PMID 30127528)
- [the compound co-treated with (+)-JQ1 compound] results in increased positive regulation of apoptotic process, in Cell Line, Tumor (PMID 30127528)
- the compound results in increased positive regulation of apoptotic process, in Cell Line, Tumor (PMID 30127528)
- the compound inhibits the reaction [[Benzo(a)pyrene affects reactive oxygen species metabolic process] which results in increased abundance of Reactive Oxygen Species], in Lung, Epithelial Cells, Cell Line, Intracellular Space (PMID 37515497)

Compound: THZ1 compound (MeSH C000596184)
